Process of data visualization on MetaboMAPS
MetaboMAPS: Pathway sharing and multi-omics data visualization in metabolic context. Julia Koblitz, et al. F1000Res. 2020;9:288. PMC7383707, F1

( A) Upload the metabolic pathway in SVG format. Alternatively, you can use an existing pathway. ( B) Draw plot boxes for metabolite (dashed border) and reaction (solid border) associated data. Assign identifiers to each plot box (e.g. EC numbers, locus tags, GI, metabolite synonyms, database IDs). ( C) Load your own data set (as CSV file) and visualize reaction and metabolite dependent data simultaneously.
